Organism: Coxiella burnetii (strain RSA 331 / Henzerling II)

Sub-pathway: biotin from 7,8-diaminononanoate
Step 2 of 2: Biotin synthase, gene bioB (COXBURSA331_A0933), UniProt A9NCS0, EC 2.8.1.6
  (4R,5S)-dethiobiotin + (sulfur carrier)-SH + 2 reduced [2Fe-2S]-[ferredoxin] + 2 S-adenosyl-L-methionine = (sulfur carrier)-H + biotin + 2 5'-deoxyadenosine + 2 L-methionine + 2 oxidized [2Fe-2S]-[ferredoxin] [RHEA:22060]
  Cofactors: [4Fe-4S] cluster, [2Fe-2S] cluster
  Evidence for the pathway: by sequence model

Pathway: biotin biosynthesis (cofactor biosynthesis) in Coxiella burnetii (strain RSA 331 / Henzerling II).
